MNXR205058: reaction in the MetaNetX namespace

Reaction: all-cis-10,13,16,19-docosatetraenoyl-CoA (MNXM1560355) + H2O (WATER) = CoA (MNXM727276) + lynenic acid (MNXM744522)
Mass and charge balanced.
Compounds:
- all-cis-10,13,16,19-docosatetraenoyl-CoA (MNXM1560355; vmhM:CE4854), C43H66N7O17P3S, charge -4, SMILES CCC=CCC=CCC=CCC=CCCCCCCCCC(=O)SCCN=C([O-])CCN=C([O-])C(O)C(C)(C)COP(=O)(O)OP(=O)(O)OCC1OC(N2C=NC3=C(N)N=CN=C32)C(O)C1OP(=O)([O-])[O-]
- H2O (WATER; mnx:WATER), H2O, charge 0, SMILES [H]O[H]
- CoA (MNXM727276; chebi:57287), C21H32N7O16P3S, charge -4, SMILES CC(C)(COP(=O)([O-])OP(=O)([O-])OC[C@H]1O[C@@H](N2C=NC3=C2N=CN=C3N)[C@H](O)[C@@H]1OP(=O)([O-])[O-])[C@@H](O)C(=O)NCCC(=O)NCCS
- lynenic acid (MNXM744522; chebi:197291), C22H36O2, charge 0, SMILES CC/C=C\C/C=C\C/C=C\C/C=C\CCCCCCCCC(=O)O

The same reaction in each source database:
- VMH HMR_0390: Water + all-cis-10,13,16,19-docosatetraenoyl-CoA => h + Coenzyme A + 10Z,13Z,16Z,19Z-Docosatetraenoic Acid
